# VRK1
Type: protein
Organism: Homo sapiens
Identifier: Q99986
Protein name: Serine/threonine-protein kinase VRK1

Curated causal relations that act on it:
PLK3 (Serine/threonine-protein kinase PLK3) up-regulates VRK1 by phosphorylation at Ser342 (DDGKLDLsVVENGGL).
  Evidence (PMID 19103756; Homo sapiens): Vrk1 does not phosphorylate plk3, but plk3 phosphorylates the c-terminal region of vrk1 in ser342. Vrk1 with substitutions in s342 is catalytically active but blocks golgi fragmentation, indicating that its specific phosphorylation is necessary for this process.

ANKLE2 (Ankyrin repeat and LEM domain-containing protein 2) down-regulates VRK1 (indirect).
  Evidence (PMID 22770216; Homo sapiens): Lem4 inhibits the activity of baf's kinase vrk-1 during mitotic exit

PRKCD (Protein kinase C delta type) down-regulates the activity of VRK1 by phosphorylation at Thr355 (GLKAKTItKKRKKEI).
  Evidence (PMID 21346188; Homo sapiens): PKCδ phosphorylates VRK1 on Ser-355 in vitro. PKCdelta negatively regulates VRK1 kinase activity in vitro.